Organism: Ralstonia nicotianae (strain ATCC BAA-1114 / GMI1000) (Ralstonia solanacearum)

Member: tRNA (guanine-N(7)-)-methyltransferase, gene trmB (RSc0703), UniProt Q8Y1I7, EC 2.1.1.33
  guanosine(46) in tRNA + S-adenosyl-L-methionine = N(7)-methylguanosine(46) in tRNA + S-adenosyl-L-homocysteine [RHEA:42708]
  Function: Catalyzes the formation of N(7)-methylguanine at position 46 (m7G46) in tRNA.
  Evidence for the pathway: by sequence model

Pathway: N(7)-methylguanine-tRNA biosynthesis (trna modification) in Ralstonia nicotianae (strain ATCC BAA-1114 / GMI1000) (Ralstonia solanacearum).
